2-Chlorobenzoate
KEGG compound C02357
Also called: 2-Chlorobenzoic acid; o-Chlorobenzoic acid

[Properties]
- Formula: C7H5ClO2
- Exact mass: 155.9978
- Mol weight: 156.56

[Reactions]
- 2-Chlorobenzoate + Oxygen + NADH <=> Cl- + Catechol + NAD+ + CO2 (R01033, EC 1.14.12.13)

[Pathways]
- Fluorobenzoate degradation (map00364)
- Microbial metabolism in diverse environments (map01120)
- Degradation of aromatic compounds (map01220)

[Cross-references]
- CAS: 118-91-2
- PubChem: 5404
- ChEBI: 28303 30793
- J-GLOBAL: J26.900J
